Zbtb33 (MGI:MGI:1927290)
GO-CAM causal activity model. Organism: Mus musculus.

Annotated activities:
- Zbtb33 acts causally upstream of or within DNA-templated transcription [sequence alignment: PMID 10207085]
- Zbtb33 has protein binding; input Zbtb33 [physical interaction: PMID 10207085]
- Zbtb33 has protein binding; input Ctnnd1 [physical interaction: PMID 10207085]
- Zbtb33 has protein binding; input Zbtb16 [physical interaction: PMID 10207085]
Other statements:
- Zbtb33 (located in nucleus) [direct assay: PMID 10207085]